n CDP-ribitol + Und-PP-GlcNAc-ManNAc-GroP-RboP <=> n CMP + PolyRboP-WTA
KEGG reaction R12865

Equation
n CDP-ribitol + Und-PP-GlcNAc-ManNAc-GroP-RboP <=> n CMP + PolyRboP-WTA

Compounds
CMP (C00055, C9H14N3O8P)
CDP-ribitol (C00789, C14H25N3O15P2)

Pathways
Teichoic acid biosynthesis (map00552)

Enzymes
teichoic acid ribitol-phosphate polymerase (EC 2.7.8.47)

Orthologs
CDP-ribitol ribitolphosphotransferase / teichoic acid ribitol-phosphate polymerase (tarL, K18704)

Comment
Same as: R11614
